alpha-D-Glc-(1->4)-alpha-D-GalNAc-(1->3)-alpha-D-GlcNAc-PP-undecaprenol (cpd47371) in ModelSEED biochemistry

formula C77H126N2O22P2, charge -2, mass 1493.79; SMILES CC(=O)N[C@H]1[C@@H](O[C@H]2[C@H](O)[C@@H](CO)O[C@H](OP(=O)([O-])OP(=O)([O-])OC/C=C(/C)CC/C=C(/C)CC/C=C(/C)CC/C=C(/C)CC/C=C(/C)CC/C=C(/C)CC/C=C(/C)CC/C=C(/C)CC/C=C(/C)CC/C=C(/C)CCC=C(C)C)[C@@H]2NC(C)=O)O[C@H](CO)[C@H](O[C@H]2O[C@H](CO)[C@@H](O)[C@H](O)[C@H]2O)[C@@H]1O; InChIKey SOBKYJIPTAAVSB-DRRWSRSYSA-L

Synonyms: alpha-D-glucopyranosyl-(1->4)-N-acetyl-alpha-D-galactosaminyl-(1->3)-N-acetyl-alpha-D-glucosaminyl-diphospho-ditrans,octacis-undecaprenol

MetaCyc CPD-23798

Formed in:
- UDP-glucose + alpha-D-GalNAc-(1->3)-alpha-D-GlcNAc-PP-Und <=> UDP + H+ + alpha-D-Glc-(1->4)-alpha-D-GalNAc-(1->3)-alpha-D-GlcNAc-PP-undecaprenol (rxn58666)
Consumed in:
- dTDP-3-acetamido-3,6-dideoxy-alpha-D-galactopyranose + alpha-D-Glc-(1->4)-alpha-D-GalNAc-(1->3)-alpha-D-GlcNAc-PP-undecaprenol <=> H+ + dTDP + beta-D-FucNAc-(1->6)-alpha-D-Glc-(1->4)-alpha-D-GalNAc-(1->3)-alpha-D-GlcNAc-PP-undecaprenol (rxn60610)